Equation: alpha-D-glucose 1-phosphate + UTP + H(+) = UDP-alpha-D-glucose + diphosphate
Left side:
- alpha-D-glucose 1-phosphate [α-D-glucose 1-phosphate(2−)]: CHEBI:58601; formula C6H11O9P, charge -2; SMILES O=P([O-])([O-])O[C@H]1O[C@H](CO)[C@@H](O)[C@H](O)[C@H]1O
- UTP [UTP(4−)]: CHEBI:46398; formula C9H11N2O15P3, charge -4; SMILES O=c1ccn([C@@H]2O[C@H](COP(=O)([O-])OP(=O)([O-])OP(=O)([O-])[O-])[C@@H](O)[C@H]2O)c(=O)[nH]1
- H(+) [hydron]: CHEBI:15378; formula H, charge 1; SMILES [H+]
Right side:
- UDP-alpha-D-glucose [UDP-α-D-glucose(2−)]: CHEBI:58885; formula C15H22N2O17P2, charge -2; SMILES O=c1ccn([C@@H]2O[C@H](COP(=O)([O-])OP(=O)([O-])O[C@H]3O[C@H](CO)[C@@H](O)[C@H](O)[C@H]3O)[C@@H](O)[C@H]2O)c(=O)[nH]1
- diphosphate [diphosphate(3−)]: CHEBI:33019; formula HO7P2, charge -3; SMILES O=P([O-])([O-])OP(=O)([O-])O
Reaction SMILES (left to right): O=P([O-])([O-])O[C@H]1O[C@H](CO)[C@@H](O)[C@H](O)[C@H]1O.O=C1C=CN([C@@H]2O[C@H](COP(=O)([O-])OP(=O)([O-])OP(=O)([O-])[O-])[C@@H](O)[C@H]2O)C(=O)N1.[H+]>>O=C1C=CN([C@@H]2O[C@H](COP(=O)([O-])OP(=O)([O-])O[C@H]3O[C@H](CO)[C@@H](O)[C@H](O)[C@H]3O)[C@@H](O)[C@H]2O)C(=O)N1.O=P([O-])([O-])OP(=O)([O-])O
Status: approved, chemically balanced.
Specific form of: a monosaccharide 1-phosphate + UTP + H(+) = a UDP-monosaccharide + diphosphate (RHEA:13205)

Enzymes curated in Swiss-Prot (75 proteins, 58 organisms):
- Arabidopsis thaliana (Mouse-ear cress): UGP3 (F4IY62; experimental; PMID:19286968); GLCNAC1PUT2 (O64765; experimental; PMID:20557289); UGP1 (P57751); UGP2 (Q9M9P3)
- Bacillus subtilis (strain 168): yngB (O31822; experimental; PMID:33556370); ytdA (P42407); gtaB (Q05852; experimental; PMID:33556370)
- Escherichia coli (strain K12): galF (P0AAB6); galU (P0AEP3; experimental; PMID:7961613)
- Haloferax volcanii (strain ATCC 29605 / DSM 3757 / JCM 8879 / NBRC 14742 / NCIMB 2012 / VKM B-1768 / DS2) (Halobacterium volcanii): aglF (D4GYH1; experimental; PMID:20487296)
- Homo sapiens (Human): UGP2 (Q16851; physiological direction left-to-right; experimental; PMID:31820119, PMID:8354390, PMID:8631325)
- Saccharomyces cerevisiae (strain ATCC 204508 / S288c) (Baker's yeast): UGP1 (P32861; experimental; PMID:7588797); YHL012W (P38709)
- Schizosaccharomyces pombe (strain 972 / ATCC 24843) (Fission yeast): SPCC794.10 (O59819); fyu1 (P78811; experimental; PMID:21862693)
- Sulfurisphaera tokodaii (strain DSM 16993 / JCM 10545 / NBRC 100140 / 7) (Sulfolobus tokodaii): STK_04520 (Q975F9; experimental; PMID:27864169, PMID:30291121)
- Synechocystis sp. (strain ATCC 27184 / PCC 6803 / Kazusa): cugP (P74285; experimental; PMID:24727225)
- Astragalus penduliflorus (Mountain lentil): UGP (Q9LKG7)
- Bos taurus (Bovine): UGP2 (Q07130; physiological direction left-to-right; by similarity)
- Candida albicans (strain SC5314 / ATCC MYA-2876) (Yeast): UGP1 (Q59KI0)
- Cricetulus griseus (Chinese hamster) (Cricetulus barabensis griseus): UGP2 (O35156; physiological direction left-to-right; by similarity)
- Dictyostelium discoideum (Social amoeba): uppA (P08800); ugpB (Q54YZ0)
- Encephalitozoon cuniculi (strain GB-M1) (Microsporidian parasite): UGP1 (Q8SSC5)
- Escherichia coli O157:H7: galF (P0AAB7); galU (P0AEP5)
- Escherichia coli O6:H1 (strain CFT073 / ATCC 700928 / UPEC): galU (P0AEP4)
- Haemophilus ducreyi (strain 35000HP / ATCC 700724): galU (Q9F664)
- Haemophilus influenzae (strain ATCC 51907 / DSM 11121 / KW20 / Rd): galU (P44878)
- Hordeum vulgare (Barley): (Q43772)
- Klebsiella pneumoniae: galF (Q48447)
- Komagataeibacter xylinus (Gluconacetobacter xylinus): celA (P27897)
- Methanocaldococcus jannaschii (strain ATCC 43067 / DSM 2661 / JAL-1 / JCM 10045 / NBRC 100440) (Methanococcus jannaschii): MJ1334 (Q58730)
- Mus musculus (Mouse): Ugp2 (Q91ZJ5; physiological direction left-to-right; by similarity)
- Musa acuminata (Banana) (Musa cavendishii): UGPA (Q9SDX3)
- Mycoplasmoides genitalium (strain ATCC 33530 / DSM 19775 / NCTC 10195 / G37) (Mycoplasma genitalium): galU (P47691)
- Mycoplasmoides pneumoniae (strain ATCC 29342 / M129 / Subtype 1) (Mycoplasma pneumoniae): galU (P75124)
- Pseudomonas aeruginosa: galU (Q59633)
- Pseudomonas aeruginosa (strain ATCC 15692 / DSM 22644 / CIP 104116 / JCM 14847 / LMG 12228 / 1C / PRS 101 / PAO1): galU (Q9I291)
- Pyrus pyrifolia (Chinese pear) (Pyrus serotina): (O64459)
- Rhizobium meliloti (strain 1021) (Ensifer meliloti) (Sinorhizobium meliloti): exoN (P33696)
- Salmonella typhi: galF (P0A2K8)
- Salmonella typhimurium (strain LT2 / SGSC1412 / ATCC 700720): galF (P0A2K7)
- Shigella flexneri: galU (P0AEP6); galF (P37776)
- Solanum tuberosum (Potato): (P19595)
- Staphylococcus aureus (strain COL): gtaB (Q5HD54)
- Staphylococcus aureus (strain MRSA252): gtaB (Q6GDU6)
- Staphylococcus aureus (strain MSSA476): gtaB (Q6G6H5)
- Staphylococcus aureus (strain MW2): gtaB (Q8NUU9)
- Staphylococcus aureus (strain Mu50 / ATCC 700699): gtaB (Q99RD4)
- Staphylococcus aureus (strain N315): gtaB (Q7A3J9)
- Staphylococcus aureus (strain NCTC 8325 / PS 47): gtaB (Q2G1T6)
- Staphylococcus aureus (strain USA300): gtaB (Q2FE05)
- Staphylococcus aureus (strain bovine RF122 / ET3-1): gtaB (Q2YW63)
- Staphylococcus epidermidis (strain ATCC 12228 / FDA PCI 1200): gtaB (Q8CR67)
- Staphylococcus epidermidis (strain ATCC 35984 / DSM 28319 / BCRC 17069 / CCUG 31568 / BM 3577 / RP62A): gtaB (Q5HLD1)
- Staphylococcus haemolyticus (strain JCSC1435): gtaB (Q4L8Y7)
- Staphylococcus saprophyticus subsp. saprophyticus (strain ATCC 15305 / DSM 20229 / NCIMB 8711 / NCTC 7292 / S-41): gtaB2 (Q49VP4); gtaB1 (Q4A122)
- Streptococcus pneumoniae: cap3C (Q54800)
- Streptococcus pneumoniae serotype 4 (strain ATCC BAA-334 / TIGR4): cap4C (P58313)
- Streptococcus pyogenes: hasC (P0C0I8)
- Streptococcus pyogenes serotype M1: hasC1 (P0C0I9); hasC2 (P67068)
- Streptococcus pyogenes serotype M18 (strain MGAS8232): hasC2 (P67070); hasC1 (Q8NKW9)
- Streptococcus pyogenes serotype M3 (strain ATCC BAA-595 / MGAS315): hasC1 (P0DG70); hasC2 (P0DG72)
- Streptococcus pyogenes serotype M3 (strain SSI-1): hasC1 (P0DG71); hasC2 (P0DG73)
- Streptococcus pyogenes serotype M6 (strain ATCC BAA-946 / MGAS10394): hasC2 (Q5X9A7); hasC1 (Q5XE04)
- Sus scrofa (Pig): UGP2 (P79303; physiological direction left-to-right; by similarity)
- Verticillium dahliae (strain VdLs.17 / ATCC MYA-4575 / FGSC 10137) (Verticillium wilt): UGP (G2X002; physiological direction left-to-right; curator inference; PMID:32540188)

Literature: PMID:21862693, PMID:20557289, PMID:24727225, PMID:20487296, PMID:17341835, PMID:37409813, PMID:19286968

Enzyme classification: EC 2.7.7.9, UTP--glucose-1-phosphate uridylyltransferase
Gene Ontology function: GO:0003983 UTP:glucose-1-phosphate uridylyltransferase activity
Cross-references: EcoCyc GLUC1PURIDYLTRANS-RXN; Reactome R-HSA-70286.7; MetaCyc GLUC1PURIDYLTRANS-RXN; KEGG R00289
Rhea entry RHEA:19889.
